5-L-Glutamyl-D-glutamyl-peptide
KEGG compound C16690
Also called: gamma-L-Glutamyl-D-glutamyl-peptide

## Properties
  Formula: C10H16N3O6R

## Reactions
  L-Glutamine + D-Glutamyl-peptide <=> Ammonia + 5-L-Glutamyl-D-glutamyl-peptide (R04011, EC 2.3.2.1)

## Cross-references
  PubChem: 51091012
  ChEBI: 80660
